Organism: Homo sapiens
Source: UniProt tissue, tissue

Members (2):
- EDN2, EDNRB

Category: Cultured placental villi smooth muscle cells